MNXR113630: (2E,6E)-farnesyl-diphosphate diphosphate-lyase (cyclizing, (E)-2-epi-beta-caryophyllene-forming)

Reaction: (E)-2-epi-beta-caryophyllene (MNXM1129325) + diphosphate (MNXM11) = (2E,6E)-farnesyl diphosphate (MNXM1363833)
Mass and charge balanced.
Compounds:
- (E)-2-epi-beta-caryophyllene (MNXM1129325; chebi:68667), C15H24, charge 0, SMILES C=C1CC/C=C(\C)CC[C@@H]2[C@H]1CC2(C)C
- diphosphate (MNXM11; chebi:33019), HO7P2, charge -3, SMILES [H]OP(=O)([O-])OP(=O)([O-])[O-]
- (2E,6E)-farnesyl diphosphate (MNXM1363833; chebi:175763), C15H25O7P2, charge -3, SMILES CC(C)=CCC/C(C)=C/CC/C(C)=C/COP(=O)([O-])OP(=O)([O-])[O-]
EC numbers: 4.2.3.137 ((E)-2-epi-beta-caryophyllene synthase)

The same reaction in each source database:
- KEGG R10273 ((2E,6E)-farnesyl-diphosphate diphosphate-lyase (cyclizing, (E)-2-epi-beta-caryophyllene-forming)): trans,trans-Farnesyl diphosphate <=> (E)-2-epi-beta-Caryophyllene + Diphosphate
- MetaCyc RXN-13763: (2E,6E)-farnesyl diphosphate => (E)-2-epi-beta-caryophyllene + diphosphate
- Rhea 34703: (2E,6E)-farnesyl diphosphate = (E)-2-epi-beta-caryophyllene + diphosphate
- ModelSEED rxn40119 ((2E,6E)-farnesyl-diphosphate diphosphate-lyase (cyclizing, (E)-2-epi-beta-caryophyllene-forming)): Farnesyldiphosphate = PPi + H+ + (E)-2-epi-beta-Caryophyllene
